Axon guidance mediated by semaphorins

Organism: multiple species (generic pathway)
Source: PANTHER Pathway P00007

Outcomes:
- Cytoskeletal dynamics: activated by: Rho {active}
- Cytoskeletal dynamics: activated by: Complex (CRMP/CRAM) {active}
- Cytoskeletal dynamics: activated by: Pak {active}

This pathway describes axon growth cone collapse induced by semaphorin 3A and semaphorin 4D.
Medline=12677003
Medline=14682358
Medline=14687984
PMID: 12677003
PMID: 14682358
PMID: 14687984

Steps (the source gives no order; links and order are inferred where one step's product is used by another):

Reaction 1: Heterodimer association
Reaction: Sema3A + Complex (PlexinA1/Neuropilin 1) → Complex (Sema3A/Neuropilin 1/ PlexinA1) {active}
Where:
  Sema3A: family of Homo sapiens SEMA3A; Bos taurus SEMA3A; Canis lupus familiaris SEMA3A; Gallus gallus SEMA3A; Macaca mulatta SEMA3A; Monodelphis domestica SEMA3A; Mus musculus Sema3a; Ornithorhynchus anatinus SEMA3A; Pan troglodytes SEMA3A; Rattus norvegicus Sema3a
  Complex (PlexinA1/Neuropilin 1) = complex of PlexinA1, Neuropilin 1
  PlexinA1: family of Homo sapiens PLXNA1; Bos taurus PLXNA1; Macaca mulatta PLXNA1; Mus musculus Plxna1; Rattus norvegicus Plxna1
  Neuropilin 1: family of Homo sapiens NRP1; Bos taurus NRP1; Danio rerio nrp1a; Gallus gallus NRP1; Macaca mulatta NRP1; Mus musculus Nrp1; Pan troglodytes NRP1; Rattus norvegicus Nrp1; Xenopus tropicalis nrp1
  Complex (Sema3A/Neuropilin 1/ PlexinA1) {active} = complex of PlexinA1, Neuropilin 1, Sema3A {active}
Followed by: step 8, step 2, step 5

Reaction 2: State transition
Reaction: Fyn → Fyn {active}
Catalysed by: Complex (Sema3A/Neuropilin 1/ PlexinA1) {active}
Where:
  Fyn: family of Homo sapiens FRK, FYN; Bos taurus FYN; Canis lupus familiaris FYN; Danio rerio fyna, fynb; Gallus gallus FYN; Macaca mulatta FYN; Monodelphis domestica A0A5F8GPV1; Mus musculus Fyn; Pan troglodytes FYN, FRK; Rattus norvegicus Fyn
Followed by: step 3

Reaction 3: State transition
Reaction: ATP + Cdk5 → ADP + Cdk5 {active}
Catalysed by: Fyn {active}
Where:
  Cdk5: family of Homo sapiens CDK5; Bos taurus CDK5; Danio rerio cdk5; Drosophila melanogaster Cdk5; Macaca mulatta CDK5; Mus musculus Cdk5; Pan troglodytes CDK5; Rattus norvegicus Cdk5
Followed by: step 4

Reaction 4: State transition
Reaction: ATP + Pak → ADP + Pak {active}
Catalysed by: Rac {active} | Cdk5 {active}
Where:
  Pak: family of Homo sapiens PAK1; Bos taurus PAK1; Canis lupus familiaris PAK1; Gallus gallus PAK1; Macaca mulatta PAK1; Mus musculus Pak1; Rattus norvegicus Pak1
  Rac: family of Homo sapiens RAC1, RAC2; Bos taurus RAC2; Danio rerio rac3b, rac1b, rac1a, rac3a; Gallus gallus RAC1; Macaca mulatta A0A5F8A3D7; Mus musculus Rac2, Rac1; Rattus norvegicus Rac1, Rac2; Xenopus tropicalis rac1
Followed by: Cytoskeletal dynamics

Reaction 5: State transition
Reaction: Fes → Fes {active}
Catalysed by: Complex (Sema3A/Neuropilin 1/ PlexinA1) {active}
Where:
  Fes: family of Homo sapiens FES; Bos taurus FES; Canis lupus familiaris FES; Mus musculus Fes; Pan troglodytes FES; Rattus norvegicus Fes
Followed by: step 6

Reaction 6: State transition
Reaction: ATP + Complex (CRAM/CRMP) → ADP + Complex (CRMP/CRAM) {active}
Catalysed by: Fes {active}
Where:
  Complex (CRAM/CRMP) = complex of CRAM, CRMP
  CRAM: family of Homo sapiens DPYSL5; Bos taurus DPYSL5; Canis lupus familiaris DPYSL5; Macaca mulatta DPYSL5; Monodelphis domestica DPYSL5; Mus musculus Dpysl5; Ornithorhynchus anatinus DPYSL5; Pan troglodytes DPYSL5; Rattus norvegicus Dpysl5
  CRMP: family of Homo sapiens DPYSL2, DPYSL4, CRMP1, DPYS; Bos taurus DPYSL4, DPYSL2; Drosophila melanogaster CRMP; Gallus gallus DPYSL4; Macaca mulatta DPYS; Mus musculus Dpys, Crmp1, Dpysl4, Dpysl2; Pan troglodytes DPYSL4; Rattus norvegicus Dpys, Dpysl4, Crmp1, Dpysl2; Xenopus tropicalis dpysl3
  Complex (CRMP/CRAM) {active} = complex of CRMP, CRAM
Followed by: Cytoskeletal dynamics

Reaction 7: Heterodimer association
Reaction: plexinB1 + RhoGEF + Sema4D → Complex (Sema4D/plexinB1/ RhoGEF)
Where:
  plexinB1: family of Homo sapiens PLXNB1; Bos taurus PLXNB1; Canis lupus familiaris PLXNB1; Macaca mulatta PLXNB1; Pan troglodytes PLXNB1
  RhoGEF: family of Homo sapiens ARHGEF1; Mus musculus Arhgef1; Pan troglodytes ARHGEF1; Rattus norvegicus Arhgef1
  Sema4D: family of Homo sapiens SEMA4D; Macaca mulatta SEMA4D; Mus musculus Sema4d; Pan troglodytes SEMA4D; Rattus norvegicus Sema4d
  Complex (Sema4D/plexinB1/ RhoGEF) = complex of RhoGEF {active}, plexinB1 {active}, Sema4D {active}
Followed by: step 8

Reaction 8: State transition
Reaction: Rho → Rho {active}
Activated by: Complex (Sema3A/Neuropilin 1/ PlexinA1) {active}
Regulated by: Complex (Sema4D/plexinB1/ RhoGEF)
Where:
  Rho: family of Homo sapiens RHOA; Bos taurus RHOA; Danio rerio rhoab; Gallus gallus RHOC; Monodelphis domestica RHOA; Mus musculus Rhoa; Pan troglodytes RHOA
Followed by: Cytoskeletal dynamics

Reaction 9: Heterodimer association
Reaction: plexinB1 + Rac {active} + Sema4D → Complex (Sema4D/plexinB1/ Rac)
Where:
  Complex (Sema4D/plexinB1/ Rac) = complex of plexinB1 {active}, Rac, Sema4D {active}

Genes (19): ARHGEF1, CDK5, CRMP1, DPYS, DPYSL2, DPYSL4, DPYSL5, FES, FRK, FYN, NRP1, PAK1, PLXNA1, PLXNB1, RAC1, RAC2, RHOA, SEMA3A, SEMA4D